Lipopolysaccharide biosynthesis in Chlorobium chlorochromatii (strain CaD3)

Class: Bacterial outer membrane biogenesis

Member: 3-deoxy-manno-octulosonate cytidylyltransferase, gene kdsB (Cag_0320), UniProt Q3ATT2, EC 2.7.7.38
  3-deoxy-alpha-D-manno-oct-2-ulosonate + CTP = CMP-3-deoxy-beta-D-manno-octulosonate + diphosphate [RHEA:23448]
  Location: Cytoplasm
  Evidence for the pathway: by sequence model
